Category: Male Pseudohermaphroditism
Organism: Homo sapiens
Source: DisGeNet, disease

Members (3):
CYP11A1, LHCGR, NR5A1